EC 2.4.1.357: phlorizin synthase

Class: Transferases (EC 2.-.-.-) > Glycosyltransferases (EC 2.4.-.-) > Hexosyltransferases (EC 2.4.1.-)
Reaction catalysed:
- phloretin + UDP-alpha-D-glucose = phlorizin + UDP + H(+)
Rhea reactions: phloretin + UDP-alpha-D-glucose = phlorizin + UDP + H(+) (RHEA:51576)
Comments:
- Isolated from Malus X domestica (apple).
- Phlorizin inhibits sodium-linked glucose transporters.
- It gives the characteristic flavor of apples and cider.

Swiss-Prot proteins (2 in 1 organisms):
- Malus domestica (Apple) (Pyrus malus): UGT88F1 (B3TKC8), UGT88F1 (D3UAG5)
